BCL-2 family: key mediators of the apoptotic response to targeted anti-cancer therapeutics
The BCL-2 family: key mediators of the apoptotic response to targeted anti-cancer therapeutics. Aaron N. Hata, et al. Cancer Discov. ;5(5):475-487. PMC4727530, F1

Multiple cellular stressors modulate the expression levels of pro- and anti-apoptotic BCL-2 family proteins (red and green respectively), leading to the activation of BAX and/or BAK and mitochondrial depolarization.

Candidate Homo sapiens genes, from OCR of the figure and alias matching: BAD, BMF, BIK, HRK, BID, BAX
Candidate Mus musculus genes, from OCR of the figure and alias matching: Bad, Bmf, Bik, Hrk, Bid, Bax
